Organism: Homo sapiens
Type: enzyme
Domains: NADH_ub_rd_NUML (PF10526)

Associated metabolites
Sulfide; Fe2+; NAD; FAD; QH2; NADH; Ubiquinone-1; Ubiquinone-2

References
PMID 15489334, PMID 10931946

Protein: NADH dehydrogenase [ubiquinone] 1 alpha subcomplex subunit 4-like 2 (gene NDUFA4L2, UniProt Q9NRX3, HMDBP00128, locus 12q13.3); also called NADH-ubiquinone oxidoreductase MLRQ subunit homolog, NUOMS